OptFlux repository model iYali4: Transport, peroxisome
Organism: Yarrowia lipolytica CLIB122
45 reactions and 4 genes.

reaction | equation | compartment | EC | gene rule | PMID
1236: octadecanoate (n-C18:0) transport | stearate_C18H36O2 [cytoplasm] <-> stearate_C18H36O2 [peroxisome] | several | - | - | -
1610: 4-hydroxy-2-oxoglutarate transport | 4-hydroxy-2-oxoglutarate_C5H4O6 [cytoplasm] <-> 4-hydroxy-2-oxoglutarate_C5H4O6 [peroxisome] | several | - | - | -
1638: acetylcarnitine transport | O-acetylcarnitine_C9H17NO4 [peroxisome] -> O-acetylcarnitine_C9H17NO4 [cytoplasm] | several | - | - | -
1647: AKG transporter, peroxisome | 2-oxoglutarate_C5H6O5 [cytoplasm] <-> 2-oxoglutarate_C5H6O5 [peroxisome] | several | - | - | -
1659: aspartate-glutamate transporter | L-aspartate_C4H7NO4 [cytoplasm] + L-glutamate_C5H9NO4 [peroxisome] <-> L-glutamate_C5H9NO4 [cytoplasm] + L-aspartate_C4H7NO4 [peroxisome] | several | - | - | -
1673: carnitine transport | (R)-carnitine_C7H15NO3 [cytoplasm] -> (R)-carnitine_C7H15NO3 [peroxisome] | several | - | - | -
1674: carnitine-acetylcarnitine carrier | (R)-carnitine_C7H15NO3 [cytoplasm] + O-acetylcarnitine_C9H17NO4 [peroxisome] -> O-acetylcarnitine_C9H17NO4 [cytoplasm] + (R)-carnitine_C7H15NO3 [peroxisome] | several | - | - | -
1695: CO2 transport | carbon dioxide_CO2 [cytoplasm] <-> carbon dioxide_CO2 [peroxisome] | several | - | - | -
1700: coenzyme A transport | coenzyme A_C21H36N7O16P3S [peroxisome] <-> coenzyme A_C21H36N7O16P3S [cytoplasm] | several | - | - | -
1747: diphosphate transport | diphosphate_H4O7P2 [cytoplasm] <-> diphosphate_H4O7P2 [peroxisome] | several | - | - | -
1770: decanoate (n-C10:0) transport, cytoplasm-peroxisome | decanoate_C10H20O2 [cytoplasm] <-> decanoate_C10H20O2 [peroxisome] | several | - | YALI0C04092g | -
1771: laurate (n-C12:0) transport, cytoplasm-peroxisome | laurate_C12H24O2 [cytoplasm] <-> laurate_C12H24O2 [peroxisome] | several | - | YALI0C04092g | -
1772: myristate (n-C14:0) transport, cytoplasm-peroxisome | myristate_C14H28O2 [cytoplasm] <-> myristate_C14H28O2 [peroxisome] | several | - | YALI0C04092g | -
1774: palmitate (n-C16:0) transport, cytoplasm-peroxisome | palmitate_C16H32O2 [cytoplasm] <-> palmitate_C16H32O2 [peroxisome] | several | - | YALI0C04092g | -
1775: palmitoleate (n-C16:1) transport, cytoplasm-peroxisome | palmitoleate_C16H30O2 [cytoplasm] <-> palmitoleate_C16H30O2 [peroxisome] | several | - | YALI0C04092g | -
1776: octanoate (n-C8:0) transport, cytoplasm-peroxisome | octanoate_C8H16O2 [cytoplasm] <-> octanoate_C8H16O2 [peroxisome] | several | - | YALI0C04092g | -
1817: glyoxylate transport | glyoxylate_C2H2O3 [cytoplasm] <-> glyoxylate_C2H2O3 [peroxisome] | several | - | - | -
1885: L-erythro-4-hydroxyglutamate transport | erythro-4-hydroxy-L-glutamic acid_C5H9NO5 [cytoplasm] <-> erythro-4-hydroxy-L-glutamic acid_C5H9NO5 [peroxisome] | several | - | - | -
1971: NMN transport | NMN_C11H15N2O8P [cytoplasm] <-> NMN_C11H15N2O8P [peroxisome] | several | - | - | -
1980: O2 transport | oxygen_O2 [cytoplasm] <-> oxygen_O2 [peroxisome] | several | - | - | -
1991: oxidized thioredoxin transport | TRX1-disulphide [cytoplasm] <-> TRX1-disulphide [peroxisome] | several | - | - | -
2037: reduced thioredoxin transport | TRX1_C6H9NO2S2R2 [cytoplasm] <-> TRX1_C6H9NO2S2R2 [peroxisome] | several | - | - | -
2087: tyrosine transport | L-tyrosine_C9H11NO3 [cytoplasm] <-> L-tyrosine_C9H11NO3 [peroxisome] | several | - | - | -
2098: water diffusion | H2O_H2O [cytoplasm] <-> H2O_H2O [peroxisome] | several | - | - | -
2219: fatty acyl-CoA transport via ABC system (C12:0) | H2O_H2O [cytoplasm] + ATP_C10H16N5O13P3 [cytoplasm] + lauroyl-CoA_C33H58N7O17P3S [cytoplasm] -> H+_p+1 [cytoplasm] + phosphate_H3O4P [cytoplasm] + ADP_C10H15N5O10P2 [cytoplasm] + lauroyl-CoA_C33H58N7O17P3S [peroxisome] | several | - | YALI0D04246g and YALI0A06655g | -
1830: H+ diffusion | H+_p+1 [cytoplasm] <-> H+_p+1 [peroxisome] | several | - | - | -
1111: ADP/ATP transporter | H+_p+1 [peroxisome] + ATP_C10H16N5O13P3 [cytoplasm] + ADP_C10H15N5O10P2 [peroxisome] -> H+_p+1 [cytoplasm] + ADP_C10H15N5O10P2 [cytoplasm] + ATP_C10H16N5O13P3 [peroxisome] | several | - | YALI0E03058g | -
1116: AMP/ATP transporter | H+_p+1 [peroxisome] + ATP_C10H16N5O13P3 [cytoplasm] + AMP_C10H14N5O7P [peroxisome] -> H+_p+1 [cytoplasm] + AMP_C10H14N5O7P [cytoplasm] + ATP_C10H16N5O13P3 [peroxisome] | several | - | YALI0E03058g | -
2220: fatty acyl-CoA transport via ABC system (C14:0) | H2O_H2O [cytoplasm] + ATP_C10H16N5O13P3 [cytoplasm] + myristoyl-CoA_C35H62N7O17P3S [cytoplasm] -> H+_p+1 [cytoplasm] + phosphate_H3O4P [cytoplasm] + ADP_C10H15N5O10P2 [cytoplasm] + myristoyl-CoA_C35H62N7O17P3S [peroxisome] | several | - | YALI0D04246g and YALI0A06655g | -
2221: fatty acyl-CoA transport via ABC system (C16:0) | H2O_H2O [cytoplasm] + ATP_C10H16N5O13P3 [cytoplasm] + palmitoyl-CoA_C37H66N7O17P3S [cytoplasm] -> H+_p+1 [cytoplasm] + phosphate_H3O4P [cytoplasm] + ADP_C10H15N5O10P2 [cytoplasm] + palmitoyl-CoA_C37H66N7O17P3S [peroxisome] | several | - | YALI0D04246g and YALI0A06655g | -
2222: fatty acyl-CoA transport via ABC system (C16:1) | H2O_H2O [cytoplasm] + ATP_C10H16N5O13P3 [cytoplasm] + palmitoleoyl-CoA_C37H64N7O17P3S [cytoplasm] -> H+_p+1 [cytoplasm] + phosphate_H3O4P [cytoplasm] + ADP_C10H15N5O10P2 [cytoplasm] + palmitoleoyl-CoA_C37H64N7O17P3S [peroxisome] | several | - | YALI0D04246g and YALI0A06655g | -
2223: fatty acyl-CoA transport via ABC system (C18:0) | H2O_H2O [cytoplasm] + ATP_C10H16N5O13P3 [cytoplasm] + stearoyl-CoA_C39H70N7O17P3S [cytoplasm] -> H+_p+1 [cytoplasm] + phosphate_H3O4P [cytoplasm] + ADP_C10H15N5O10P2 [cytoplasm] + stearoyl-CoA_C39H70N7O17P3S [peroxisome] | several | - | YALI0D04246g and YALI0A06655g | -
2224: fatty acyl-CoA transport via ABC system (C18:1) | H2O_H2O [cytoplasm] + ATP_C10H16N5O13P3 [cytoplasm] + oleoyl-CoA_C39H68N7O17P3S [cytoplasm] -> H+_p+1 [cytoplasm] + phosphate_H3O4P [cytoplasm] + ADP_C10H15N5O10P2 [cytoplasm] + oleoyl-CoA_C39H68N7O17P3S [peroxisome] | several | - | YALI0D04246g and YALI0A06655g | -
2225: fatty acyl-CoA transport via ABC system (C20:0) | H2O_H2O [cytoplasm] + ATP_C10H16N5O13P3 [cytoplasm] + icosanoyl-CoA [cytoplasm] -> H+_p+1 [cytoplasm] + phosphate_H3O4P [cytoplasm] + ADP_C10H15N5O10P2 [cytoplasm] + icosanoyl-CoA [peroxisome] | several | - | YALI0D04246g and YALI0A06655g | -
2226: fatty acyl-CoA transport via ABC system (C22:0) | H2O_H2O [cytoplasm] + ATP_C10H16N5O13P3 [cytoplasm] + docosanoyl-CoA_C43H78N7O17P3S [cytoplasm] -> H+_p+1 [cytoplasm] + phosphate_H3O4P [cytoplasm] + ADP_C10H15N5O10P2 [cytoplasm] + docosanoyl-CoA_C43H78N7O17P3S [peroxisome] | several | - | YALI0D04246g and YALI0A06655g | -
2227: fatty acyl-CoA transport via ABC system (C24:0) | H2O_H2O [cytoplasm] + ATP_C10H16N5O13P3 [cytoplasm] + tetracosanoyl-CoA_C45H82N7O17P3S [cytoplasm] -> H+_p+1 [cytoplasm] + phosphate_H3O4P [cytoplasm] + ADP_C10H15N5O10P2 [cytoplasm] + tetracosanoyl-CoA_C45H82N7O17P3S [peroxisome] | several | - | YALI0D04246g and YALI0A06655g | -
2228: fatty acyl-CoA transport via ABC system (C26:0) | H2O_H2O [cytoplasm] + ATP_C10H16N5O13P3 [cytoplasm] + hexacosanoyl-CoA_C47H86N7O17P3S [cytoplasm] -> H+_p+1 [cytoplasm] + phosphate_H3O4P [cytoplasm] + ADP_C10H15N5O10P2 [cytoplasm] + hexacosanoyl-CoA_C47H86N7O17P3S [peroxisome] | several | - | YALI0D04246g and YALI0A06655g | -
2229: butyrate (n-C4:0) transport, cytoplasm-peroxisome | butyrate [cytoplasm] <-> butyrate [peroxisome] | several | - | YALI0C04092g | -
2230: hexanoate (n-C6:0) transport, cytoplasm-peroxisome | hexanoate [cytoplasm] <-> hexanoate [peroxisome] | several | - | YALI0C04092g | -
2231: octadecenoate (n-C18:1) transport, cytoplasm-peroxisome | oleate_C18H34O2 [cytoplasm] <-> oleate_C18H34O2 [peroxisome] | several | - | YALI0C04092g | -
yli0014: fatty acyl-CoA transport via ABC system (C18:2) | H2O_H2O [cytoplasm] + ATP_C10H16N5O13P3 [cytoplasm] + linoleoyl-CoA_C39H66N7O17P3S [cytoplasm] -> H+_p+1 [cytoplasm] + phosphate_H3O4P [cytoplasm] + ADP_C10H15N5O10P2 [cytoplasm] + linoleoyl-CoA_C39H66N7O17P3S [peroxisome] | several | - | YALI0D04246g and YALI0A06655g | -
yli0017: octadecenoate (n-C18:1) transport, cytoplasm-peroxisome | linoleate_C18H32O2 [cytoplasm] <-> linoleate_C18H32O2 [peroxisome] | several | - | YALI0C04092g | -
1688: citrate/isocitrate antiport | citrate_C6H8O7 [cytoplasm] + isocitrate_C6H8O7 [peroxisome] <-> citrate_C6H8O7 [peroxisome] + isocitrate_C6H8O7 [cytoplasm] | several | - | - | -
1689: citrate/malate antiport | citrate_C6H8O7 [peroxisome] + (S)-malate_C4H6O5 [cytoplasm] <-> citrate_C6H8O7 [cytoplasm] + (S)-malate_C4H6O5 [peroxisome] | several | - | - | -
1930: malate/oxaloacetate shuttle | oxaloacetate_C4H4O5 [cytoplasm] + (S)-malate_C4H6O5 [peroxisome] <-> oxaloacetate_C4H4O5 [peroxisome] + (S)-malate_C4H6O5 [cytoplasm] | several | - | - | -